Potentiation of Nerve Growth Factor-Induced Neurite Outgrowth by Fluvoxamine: Role of Sigma-1 Receptors, IP3 Receptors and Cellular Signaling Pathways
Potentiation of Nerve Growth Factor-Induced Neurite Outgrowth by Fluvoxamine: Role of Sigma-1 Receptors, IP3 Receptors and Cellular Signaling Pathways. Tomoko Nishimura, et al. PLoS One. 2008;3(7):e2558. PMC2435603, Figure 8

NGF binding to cell-surface TrkA receptor results in activated receptor complexes, which contain adaptors such as SHC (SH2-containing protein), GRB2 (growth-factor-receptor bound protein 2) and Gab (GRB2-associated binding) proteins. These proteins recruit the protein SOS, increasing Ras-guanosine triphosphate (Ras-GTP) levels by catalyzing nucleotide exchange on Ras. Ras also activates the PI3K-PDK1 (3-phosphoinosisitide-dependent protein kinase 1)- Akt pathway. The activation of TrkA by NGF leads to activation of multiple signaling pathways, including PLC-γ, PI3K, p38MAPK, and JNK signaling pathways and Ras/Raf/MEK/ERK/MAPK pathways. The activation of sigma-1 receptors on the endoplasmic reticulum (ER) by sigma-1 receptor agonists (e.g., SA4503 and fluvoxamine) might interact with IP3 receptors on the ER. Ca2+ released by the interaction between sigma-1 receptors and IP3 receptors may play a role in the potentiation of NGF-induced neurite outgrowth in PC12 cells. Subsequently, several signaling pathways are implicated in the potentiation of NGF-induced neurite outgrowth by sigma-1 receptor agonists.

Text mining of the figure suggests these Homo sapiens genes: NGF, GRB2, CDC42, PDK1
